Organism: Bacillus subtilis 168
Source: CoryneRegNet 7

Targets (2):
- ispA (BSU_24280), farnesyl diphosphate synthase: experimental (DBTBS), PMID 8226659
- ispA (BSU_13190), intracellular serine protease: experimental (DBTBS), PMID 8226659

Regulon: ipi regulon
Regulator gene: BSU_11130, intracellular proteinase inhibitor BsuPI
